Vwa8 (MGI:MGI:1919008)
Organism: Mus musculus
Type: Gene Ontology causal activity model

Annotated activities:
- Vwa8 has no recorded biological process [no data found: GO_REF:0000015]
Other statements:
- Vwa8 (located in mitochondrion (part of brain)) [high throughput direct assay: PMID 14651853]
- Vwa8 (located in mitochondrion (part of heart)) [high throughput direct assay: PMID 14651853]
- Vwa8 (located in mitochondrion (part of liver)) [high throughput direct assay: PMID 14651853]
- Vwa8 (located in mitochondrion (part of metanephros)) [high throughput direct assay: PMID 14651853]